NAA35: pathway-derived functional interactions
Reactome functional interaction network. Organism: Homo sapiens.

- NAA35 acts on [catalysis] ARFRP1.
- NAA35 is functionally linked, without direction, to [same complex] NAA30, NAA38.